# Perinuclear region
Organism: Homo sapiens
Source: UniProt location, location

Members (306):
AATK, ACTN4, ADCY10, AFTPH, AIFM1, ALOX12B, ALOX5, AP1G1, APBA1, APBA3, APC2, ARF3, ARF5, ARFGEF1, ARFGEF2, ARHGAP10, ATN1, ATXN10, AZIN2, BCL10, BCL3, BNIP2, BRI3, BRSK2, BUD23, CABP1, CABP2, CABP7, CALCOCO2, CALN1, CAPN6, CASC3, CCAR1, CCDC38, CCDC42, CCDC78, CCNF, CCNT2, CDK19, CDK7, CDKN3, CENPF, CEP250, CHERP, CHI3L1, CIB1, CKAP4, CLINT1, CMYA5, COPS5
COPS6, CPEB4, CSNK1D, CTIF, CUL7, CYFIP1, CYFIP2, CYLD, DCUN1D3, DDX4, DEF6, DEPDC5, DGAT2, DICER1, DMTN, DNAJA1, DNAJB6, DOCK6, DOK1, EIF2AK2, EIF3G, EIF4A1, EIF4H, EML1, EMP2, EPG5, EPN3, EXOC1, EXOC3, EXOC6, EXOC8, FAM168B, FAM83E, FBXL5, FBXW8, FIGNL1, FLRT1, FMN2, FMR1, FOXR1, FSD2, GAK, GAPDH, GBP2, GBP3, GBP4, GDPD1, GDPD3, GDPD5, GGPS1
GGT2P, GLB1, GNB2, GPER1, GSDMA, HEATR5B, HECTD3, HERC5, HIF1AN, HIP1R, HSF1, IFITM3, IGF2BP1, INF2, IRAG1, ITPR1, KAT5, KCNA3, KIF1A, KIF5A, KLHL20, KRT18, LDB3, LIMK2, LPXN, LRAT, LYN, MAGEE1, MAL2, MALT1, MAP3K4, MAP7, MAPK8IP1, MAPK8IP3, MAPKAP1, MEIS2, MGAT1, MLC1, MOB2, MOB4, MOBP, MOGAT2, MOGAT3, MRFAP1, MS4A3, MTDH, MTMR2, MTMR6, MTMR9, MTPN
MVP, MX1, MYO6, MYO9B, MYRIP, NANOS1, NANOS2, NCS1, NDOR1, NDRG2, NEURL1, NICOL1, NMRAL1, NOCT, NOX4, NTRK2, NUPR1, OAS2, OBSL1, OPN1SW, OPTN, OSBP, PATJ, PCLAF, PDCL3, PDE4A, PDE9A, PDLIM4, PER2, PI4KB, PICK1, PKN3, PKP1, PLAAT3, PLCZ1, PLD1, PLEKHF1, PLEKHG5, PLSCR1, PLVAP, PRKCD, PRKCE, PRKCG, PRKRA, PRR7, PSTPIP1, PTGDS, PTGES, PTGES2, PTK2
PTK2B, PTOV1, PTPRR, PUM2, RAB10, RAB1B, RAB24, RAB29, RAC3, RACK1, RAD51, RAD51C, RANGRF, RAP1A, RAP1GAP2, RAPGEF2, RASA2, RASD1, RASEF, RASIP1, RD3, RELT, RHPN2, RNF128, RTRAF, SBF1, SBF2, SCN5A, SEC16A, SELENOM, SEPTIN14, SERBP1, SERHL2, SERINC3, SERINC5, SH3RF1, SIPA1, SIRT2, SLC2A10, SLC2A12, SLC2A4, SLC39A9, SLC8A3, SNAP25, SNAP47, SNAPIN, SNCG, SORBS2, SPAG9, SPAST
SPIRE1, SRC, SRFBP1, STING1, STK16, STK33, STMN2, SYAP1, SYNC, SYNJ1, SYNRG, TAMALIN, TARBP2, TESK1, TH, TLK2, TMEM100, TMEM134, TMEM184A, TNK2, TP53BP2, TRAF4, TRAIP, TRAPPC2, TRAPPC2B, TRAPPC2L, TRARG1, TRIM37, TRIM68, TRMT112, TRPC4AP, TSNAX, TSNAXIP1, TSTD1, TWF2, UBE2I, UBQLN4, UGT1A1, UGT2B28, UNC45A, UNC45B, UPF1, UPF2, USP2, USP20, USP29, USP33, WDR44, WWC1, XKR8
XRCC3, YTHDC2, ZDHHC19, ZDHHC20, ZFTRAF1, ZPR1